Organism: Arabidopsis thaliana
Source: ATRM (Arabidopsis Transcriptional Regulatory Map)

Activated targets (2):
- CAB1 (AT1G29930), chlorophyll A/B binding protein 1: PMID 16638747
- CYTC-2 (AT4G10040), cytochrome c-2: PMID 19098132

Repressed targets (1):
- AT4G35090, cationic amino acid transporter 2: PMID 20484024

Regulon: GBF1 regulon
Regulator gene: AT4G36730, G-box binding factor 1
